Module: Malonate semialdehyde pathway, propanoyl-CoA => acetyl-CoA
KEGG module M00013
Class: Pathway modules > Carbohydrate metabolism > Other carbohydrate metabolism

[Reaction steps]
Step 1: Propanoyl-CoA => Propenoyl-CoA. Electron-transferring flavoprotein + Propanoyl-CoA <=> Reduced electron-transferring flavoprotein + Propenoyl-CoA (R04432, EC 1.3.8.1); catalysed by butyryl-CoA dehydrogenase (ACADS, bcd, K00248). Genes: human ACADS. Alternatively: Propanoyl-CoA + Oxygen <=> Propenoyl-CoA + Hydrogen peroxide (R12356, EC 1.3.3.6); catalysed by acyl-CoA oxidase (ACOX1_3, POX1, K00232). Genes: human ACOX1, ACOX3; budding yeast POX1; Arabidopsis ACX3, ACX6, ACX5, AT3G06690, ACX4, ACX1, ACX2.
Step 2: Propenoyl-CoA => 3-Hydroxypropionyl-CoA. 3-Hydroxypropionyl-CoA <=> Propenoyl-CoA + H2O (R03045, EC 4.2.1.116, 4.2.1.17, 4.2.1.-); catalysed by enoyl-CoA hydratase (ECHS1, K07511), multifunctional beta-oxidation protein (FOX2, K14729). Genes: human ECHS1; budding yeast FOX2.
Step 3: 3-Hydroxypropionyl-CoA => 3-Hydroxypropanoate. 3-Hydroxypropanoate + CoA <=> 3-Hydroxypropionyl-CoA + H2O (R03158, EC 3.1.2.4); catalysed by 3-hydroxyisobutyryl-CoA hydrolase (HIBCH, K05605). Genes: human HIBCH; budding yeast EHD3; Arabidopsis AT1G06550, AT2G30650, AT2G30660, AT3G24360, AT3G60510, AT4G13360, AT4G31810, CHY1.
Step 4: 3-Hydroxypropanoate => 3-Oxopropanoate. 3-Hydroxypropanoate + NAD+ <=> 3-Oxopropanoate + NADH + H+ (R01608, EC 1.1.1.59); catalysed by 3-hydroxyisobutyrate/3-hydroxypropionate dehydrogenase (HPD1, K23146). Genes: Arabidopsis AT4G20930.
Step 5: 3-Oxopropanoate => Acetyl-CoA. 3-Oxopropanoate + CoA + NAD+ <=> Acetyl-CoA + CO2 + NADH + H+ (R00705, EC 1.2.1.18, 1.2.1.27); catalysed by malonate-semialdehyde dehydrogenase (acetylating) / methylmalonate-semialdehyde dehydrogenase (mmsA, iolA, K00140). Genes: human ALDH6A1; Arabidopsis ALDH6B2. Alternatively: 3-Oxopropanoate + CoA + NADP+ <=> Acetyl-CoA + CO2 + NADPH + H+ (R00706, EC 1.2.1.18); catalysed by malonate-semialdehyde dehydrogenase (acetylating) / methylmalonate-semialdehyde dehydrogenase (mmsA, iolA, K00140). Genes: human ALDH6A1; Arabidopsis ALDH6B2.

[Required orthologs, block by block]
Step 1: butyryl-CoA dehydrogenase (ACADS, bcd, K00248) or acyl-CoA oxidase (ACOX1_3, POX1, K00232)
Step 2: enoyl-CoA hydratase (ECHS1, K07511) or multifunctional beta-oxidation protein (FOX2, K14729)
Step 3: 3-hydroxyisobutyryl-CoA hydrolase (HIBCH, K05605)
Step 4: 3-hydroxyisobutyrate/3-hydroxypropionate dehydrogenase (HPD1, K23146)
Step 5: malonate-semialdehyde dehydrogenase (acetylating) / methylmalonate-semialdehyde dehydrogenase (mmsA, iolA, K00140)

[Logical definition]
(K00248,K00232) (K07511,K14729) K05605 K23146 K00140

[Organisms with the complete set]
  261 genomes: Animals 166, Fungi 93, Plants 1, Protists 1
  Including Drosophila melanogaster (fruit fly)

[Pathways]
  beta-Alanine metabolism (map00410)
  Propanoate metabolism (map00640)
  Metabolic pathways (map01100)
  Carbon metabolism (map01200)

[Reaction modules]
  RM019  Acyl-CoA conversion via dicarboxylate semialdehyde

[References]
  Otzen C et al. Candida albicans utilizes a modified beta-oxidation pathway for the degradation of toxic propionyl-CoA. J Biol Chem 289:8151-69 (2014) doi:10.1074/jbc.M113.517672
